Organism: Theileria annulata Ankara
Source: Library of Apicomplexan Metabolic Pathways (LAMP)

Enzymes:
- Glutamate dehydrogenase (NAD-specific); EC Number: 1.4.1.2; Gene id: TA11105
- Glutamate dehydrogenase (NADP-specific); EC Number: 1.4.1.4; Gene id: Missing in annotation (Absent)
- Glutaminyl-peptide cyclotransferase; EC Number: 2.3.2.5; Gene id: Missing in annotation (Absent)
- Aspartate transaminase; EC Number: 2.6.1.1; Gene id: TA12970
- Hexosephosphate aminotransferase; EC Number: 2.6.1.16; Gene id: TA15930
- Glutamyl-tRNA synthetase; EC Number: 6.1.1.17; Gene id: TA06725
- Glutamyl-tRNA synthetase; EC Number: 6.1.1.17; Gene id: TA17035
- Glutaminyl-tRNA synthetase; EC Number: 6.1.1.18; Gene id: TA12530
- gamma-Glutamylcysteine synthetase; EC Number: 6.3.2.2; Gene id: TA03765
- Carbamoyl-phosphate synthase Glu synthesizing; EC Number: 6.3.5.5; Gene id: TA02545
- Glutamyl-tRNA(Gln) amidotransferase; EC Number: 6.3.5.7; Gene id: TA19745
- other listed genes: TA16067, TA16088
- other listed genes: TA05303, TA05313

The pathway described above is: Glutamate metabolism

Glutamate and glutamine are non-essential amino acids in both Toxoplasma gondii and Plasmodium falciparum as in humans, whereas glutamine is an essential amino acid utilised from host in Piroplasma species. This is because glutamine synthetase ezyme which catalyses glutamate to glutamine conversion is absent in these Piroplasma species. The favourable ecological niches of these parasites within hosts and the absence of parasitophorous vacuoles provide these parasites with the advantage of their ability to fulfil several amino acid requirements including asparagine, glutamine and proline from the host. The activity of aspartate transaminase enzyme of this pathway was assayed by Kiama et al in Theileria parva schizont and transamination of oxaloacetate with glutamate plays an important role in the carbon metabolism of this parasite [1].
List of genes annotated as tRNA-Glu in T. annulata genome
List of genes annotated as tRNA-Gln in T. annulata genome

Sources and fates of metabolites:
- substrate D-Fructose-6P, from Glycolysis
- product Oxaloacetate, used in Pyruvate metabolism, Tricarboxylic acid (TCA) cycle
- substrate Glutamine, from Host
- product 2-oxoglutarate, used in Tricarboxylic acid (TCA) cycle
- substrate gamma-glutamylcysteine, from Redox metabolism
- substrate Glucosamine-6P, from Aminosugars metabolism
- substrate Carbamoyl-P, from Pyrimidine metabolism
